TRNA-queuosine biosynthesis in Caulobacter vibrioides (strain ATCC 19089 / CIP 103742 / CB 15) (Caulobacter crescentus)

Class: tRNA modification

Member: S-adenosylmethionine:tRNA ribosyltransferase-isomerase, gene queA (CC_1587), UniProt Q9A7Y2, EC 2.4.99.17
  7-aminomethyl-7-carbaguanosine(34) in tRNA + S-adenosyl-L-methionine = epoxyqueuosine(34) in tRNA + adenine + L-methionine + 2 H(+) [RHEA:32155]
  Location: Cytoplasm
  Evidence for the pathway: by sequence model
Member: NADPH-dependent 7-cyano-7-deazaguanine reductase, gene queF (CC_2654), UniProt Q9A515, EC 1.7.1.13
  7-aminomethyl-7-carbaguanine + 2 NADP(+) = 7-cyano-7-carbaguanine + 2 NADPH + 3 H(+) [RHEA:13409]
  Location: Cytoplasm
  Function: Catalyzes the NADPH-dependent reduction of 7-cyano-7-deazaguanine (preQ0) to 7-aminomethyl-7-deazaguanine (preQ1).
  Evidence for the pathway: by sequence model
Member: Queuine tRNA-ribosyltransferase, gene tgt (CC_1588), UniProt Q9A7Y1, EC 2.4.2.29
  7-aminomethyl-7-carbaguanine + guanosine(34) in tRNA = 7-aminomethyl-7-carbaguanosine(34) in tRNA + guanine [RHEA:24104]
  Function: Catalyzes the base-exchange of a guanine (G) residue with the queuine precursor 7-aminomethyl-7-deazaguanine (PreQ1) at position 34 (anticodon wobble position) in tRNAs with GU(N) anticodons (tRNA-Asp, -Asn, -His and -Tyr). Catalysis occurs through a double-displacement mechanism. The nucleophile active site attacks the C1' of nucleotide 34 to detach the guanine base from the RNA, forming a covalent enzyme-RNA intermediate. The proton acceptor active site deprotonates the incoming PreQ1, allowing a nucleophilic attack on the C1' of the ribose to form the product. After dissociation, two additional enzymatic reactions on the tRNA convert PreQ1 to queuine (Q), resulting in the hypermodified nucleoside queuosine (7-(((4,5-cis-dihydroxy-2-cyclopenten-1-yl)amino)methyl)-7-deazaguanosine).
  Evidence for the pathway: by sequence model
